Complex: GIPR-GLP1R complex
Species: Homo sapiens
Database: CORUM
Description: Glucagon-like peptide-1 (GLP-1) and glucose-dependent insulinotropic polypeptide (GIP) are regarded as ‘incretins’ working closely to regulate glucose homeostasis. When the two receptors, GLP1R and GIPR, were co-expressed in HEK 293T cells with comparable receptor ratio to pancreatic cancer cells, GIP predominately induced cAMP accumulation while GLP-1 was biased towards beta-arrestin 2 recruitment. The presence of GIPR negatively impacted GLP-1R-mediated cAMP and beta-arrestin 2 responses (PMID: 34446852).
Functions: G protein-coupled receptor signaling pathway; insulin secretion; gastric inhibitory peptide signaling pathway; glucose homeostasis
Drugs: Tirzepatide (LY3298176) is a 39-amino acid linear synthetic peptide that shares 19 amino acids with human GIP, conjugated to a C20 fatty diacid moiety via a linker connected to the lysine residue at position 20. Tirzepatide is a single molecule with agonist activity at both the GIP receptor (GIPR) and GLP1R (PMID:35054422). Tirzepatide had a negative impact on the GLP1R-GIPR heteromerization (PMID: 34446852).
Cell line: in vitro
Purification: bioluminescence resonance energy transfer
Reference: PMID 22412906

Subunits (2):
- GIPR (gastric inhibitory polypeptide receptor): Gastric inhibitory polypeptide receptor
- GLP1R (glucagon like peptide 1 receptor): Glucagon-like peptide 1 receptor
